MNXR106006: Major Facilitator(MFS)

Reaction: 2-oxoglutarate [side 1] + acetoacetate [side 2] = 2-oxoglutarate [side 2] + acetoacetate [side 1]
Mass and charge balanced. Transport between compartments.
EC numbers: 2.A.1.13.1

The same reaction in each source database:
- BiGG r2104 (Major Facilitator(MFS)): 2-Oxoglutarate [cytosol] + Acetoacetate [extracellular] = Acetoacetate [cytosol] + 2-Oxoglutarate [extracellular]
- VMH r2104: Acetoacetate [cytosol] + 2-Oxoglutarate [extracellular] => 2-Oxoglutarate [cytosol] + Acetoacetate [extracellular]
